Pathway figure: Biosynthetic pathways of ipsdienol, cis‐verbenol, and trans‐verbenol
Paper: A Plant‐Based Platform for the Production of Bark Beetle Pheromones. Abraham Ontiveros‐Cisneros, et al. Plant Biotechnol J. 2026 Apr;24(4). PMC13140728, F1

Caption: Biosynthetic pathways of ipsdienol, cis‐verbenol, and trans‐verbenol. IPP: Isopentenyl pyrophosphate, DMAPP: Dimethylallyl pyrophosphate, GPP: Geranyl diphosphate, GPPS/MS: GPP synthase‐myrcene synthase, GPPS: GPP synthase, PS: Pinene synthase, CYP9T2 & CYP6DE1: Cytochromes P450. GPP synthesis requires either GPPS or GPPS/MS. Red colour shows the competition for IPP and DMAPP substrates by Farnesyl diphosphate (FPP) synthase (FPS)
